Left side:
- N-(5Z,8Z,11Z,14Z-eicosatetraenoyl)-ethanolamine [anandamide]: CHEBI:2700; formula C22H37NO2, charge 0; SMILES CCCCC/C=C\C/C=C\C/C=C\C/C=C\CCCC(=O)NCCO
- reduced [NADPH--hemoprotein reductase]: GENERIC:11964; reactive part FMNH2 (CHEBI:57618)
- O2 [dioxygen]: CHEBI:15379; formula O2, charge 0; SMILES O=O
Right side:
- N-(14,15-epoxy-5Z,8Z,11Z-eicosatrienoyl)-ethanolamine [N-[(5Z,8Z,11Z)-14,15-epoxyicosatrienoyl]ethanolamine]: CHEBI:136991; formula C22H37NO3, charge 0; SMILES CCCCCC1OC1C/C=C\C/C=C\C/C=C\CCCC(=O)NCCO
- oxidized [NADPH--hemoprotein reductase]: GENERIC:11965; reactive part FMN (CHEBI:58210)
- H2O [water]: CHEBI:15377; formula H2O, charge 0; SMILES O
- H(+) [hydron]: CHEBI:15378; formula H, charge 1; SMILES [H+]
Reaction SMILES (left to right): CCCCC/C=C\C/C=C\C/C=C\C/C=C\CCCC(=O)NCCO.CC1=C(C)C=C2C(=C1)NC1=C(NC(=O)NC1=O)N2C[C@H](O)[C@H](O)[C@H](O)COP(=O)([O-])[O-].O=O>>CCCCCC1OC1C/C=C\C/C=C\C/C=C\CCCC(=O)NCCO.CC1=C(C)C=C2C(=C1)/N=C1/C(=O)[N-]C(=O)N=C1N2C[C@H](O)[C@H](O)[C@H](O)COP(=O)([O-])[O-].[H]O[H].[H+]
Status: approved, chemically balanced.

Enzymes curated in Swiss-Prot (8 proteins, 5 organisms):
- Homo sapiens (Human): CYP3A4, Cytochrome P450 3A4 (P08684; physiological direction left-to-right; experimental; PMID:20702771); CYP2D6, Cytochrome P450 2D6 (P10635; physiological direction left-to-right; experimental; PMID:18698000, PMID:21289075); CYP2B6, Cytochrome P450 2B6 (P20813; physiological direction left-to-right; experimental; PMID:21289075); CYP4X1, Cytochrome P450 4X1 (Q8N118; physiological direction left-to-right; experimental; PMID:18549450)
- Mus musculus (Mouse): Cyp4x1, Cytochrome P450 4X1 (Q6A152; physiological direction left-to-right; by similarity)
- Pan paniscus (Pygmy chimpanzee) (Bonobo): CYP2D6, Cytochrome P450 2D6 (Q2XNC9; physiological direction left-to-right; by similarity)
- Pan troglodytes (Chimpanzee): CYP2D6, Cytochrome P450 2D6 (Q2XNC8; physiological direction left-to-right; by similarity)
- Rattus norvegicus (Rat): Cyp4x1, Cytochrome P450 4X1 (Q8K4D6; physiological direction left-to-right; by similarity)

Literature: PMID:18549450, PMID:21289075, PMID:20702771, PMID:18698000

These participants make up RHEA:53148: N-(5Z,8Z,11Z,14Z-eicosatetraenoyl)-ethanolamine + reduced [NADPH--hemoprotein reductase] + O2 = N-(14,15-epoxy-5Z,8Z,11Z-eicosatrienoyl)-ethanolamine + oxidized [NADPH--hemoprotein reductase] + H2O + H(+)
Gene Ontology function: GO:0062189 anandamide 14,15 epoxidase activity
